SYNJ2BP (synaptojanin 2 binding protein)
Signalling relations curated in SPIKE. Organism: Homo sapiens.

Interacts with: PINX1 (IP) [PMID 17353931]